The CAAX Protease Self-Immunity (CAAX-PSI) Family (TC 9.B.220)

Transporter Classification Database family. Class 9: Incompletely Characterized Transport Systems; subclass 9.B: Putative transport proteins. Superfamily: CAAX Superfamily.

The CAAX Protease Self-Immunity (CAAX-PSI) Family Members of the CAAX-PSI family are proteases (after a isoprenyl group is attached to the Cys residue in the C-terminal CAAX motif of a protein to attach it to the membrane, the AAX tripeptide being removed by one of the CAAX prenyl proteases) (Pei and Grishin 2001). The family contains the CAAX prenyl protease. The proteins contain a highly conserved Glu-Glu motif at the amino end of the alignment. The alignment also contains two histidine residues that may be involved in zinc binding. While they are involved in membrane anchoring of proteins in eukaryotes, little is known about their function in prokaryotes (Pei and Grishin 2001). In some known bacteriocin loci, Abi genes have been found downstream of bacteriocin structural genes where they are probably involved in self-immunity (Kjos et al. 2010). Investigation of the bacteriocin-like loci in the Gram positive bacterial locus from Lactobacillus sakei 23K confirmed that the bacteriocin-like genes (sak23Kalphabeta) exhibited antimicrobial activity when expressed in a heterologous host and that the associated Abi gene (sak23Ki) conferred immunity against the cognate bacteriocin. Interestingly, the immunity genes from three similar systems conferred a high degree of cross-immunity against each other's bacteriocins, suggesting the recognition of a common receptor. Site-directed mutagenesis demonstrated that the conserved motifs constituting the putative proteolytic active site of the Abi proteins are essential for the immunity function of Sak23Ki - thus a new concept in self-immunity (Kjos et al. 2010).